LTN1: innate immunity interactions
Curated in InnateDB. Organism: Homo sapiens.

- Complex of 13 interactors (physical association). anti tag coimmunoprecipitation, epithelial cell, embryonic kidney cell line, PMID 21903422
- Complex of 18 interactors (physical association). anti tag coimmunoprecipitation, epithelial cell, embryonic kidney cell line, PMID 21903422
- Complex of 22 interactors (physical association). anti tag coimmunoprecipitation, epithelial cell, embryonic kidney cell line, PMID 21903422